Organism: Roseiflexus sp. (strain RS-1)

Sub-pathway: L-tryptophan from chorismate
Step 2 of 5: Anthranilate phosphoribosyltransferase, gene trpD (RoseRS_1452), UniProt A5UT95, EC 2.4.2.18
  N-(5-phospho-beta-D-ribosyl)anthranilate + diphosphate = 5-phospho-alpha-D-ribose 1-diphosphate + anthranilate [RHEA:11768]
  Cofactors: Mg(2+)
  Function: Catalyzes the transfer of the phosphoribosyl group of 5-phosphorylribose-1-pyrophosphate (PRPP) to anthranilate to yield N-(5'-phosphoribosyl)-anthranilate (PRA).
  Evidence for the pathway: by sequence model
Step 3 of 5: N-(5'-phosphoribosyl)anthranilate isomerase, gene trpF (RoseRS_3444), UniProt A5UYU9, EC 5.3.1.24
  N-(5-phospho-beta-D-ribosyl)anthranilate = 1-(2-carboxyphenylamino)-1-deoxy-D-ribulose 5-phosphate [RHEA:21540]
  Evidence for the pathway: by sequence model
Step 4 of 5: Indole-3-glycerol phosphate synthase, gene trpC (RoseRS_1252), UniProt A5USQ4, EC 4.1.1.48
  1-(2-carboxyphenylamino)-1-deoxy-D-ribulose 5-phosphate + H(+) = (1S,2R)-1-C-(indol-3-yl)glycerol 3-phosphate + CO2 + H2O [RHEA:23476]
  Evidence for the pathway: by sequence model
Step 5 of 5: Tryptophan synthase alpha chain, gene trpA (RoseRS_2950), UniProt A5UXG2, EC 4.2.1.20
  (1S,2R)-1-C-(indol-3-yl)glycerol 3-phosphate + L-serine = D-glyceraldehyde 3-phosphate + L-tryptophan + H2O [RHEA:10532]
  Evidence for the pathway: by sequence model

Pathway: L-tryptophan biosynthesis (amino-acid biosynthesis) in Roseiflexus sp. (strain RS-1).
